hsa-miR-6760-3p
Homo sapiens, miRTarBase

Content: experimentally tested microRNA to target interactions; genes are those of the organism named

Weak evidence from HITS-CLIP, PMID 19536157 (8):
CAVIN1, CCBE1, ZNF24, FSTL1, SH2D1A, CYP1B1, P2RY6, GMPR

Weak evidence from HITS-CLIP, PMID 21572407 (1):
- DNAJB13 (DnaJ heat shock protein family (Hsp40) member B13)

Weak evidence from HITS-CLIP, PMID 23313552 (3):
- MBNL1 (muscleblind like splicing regulator 1)
- FYN (FYN proto-oncogene, Src family tyrosine kinase)
- CD164 (CD164 molecule)

Weak evidence from HITS-CLIP, PMID 23824327 (14):
DSG2, EID2, EXO5, FBXL20, GABRB1, LRIF1, MAP4K2, NFATC2, RHOBTB3, SLC66A2, SNW1, STYK1, ZIC4, ZNF554

Weak evidence from HITS-CLIP, PMID 24906430 (3):
ABL2, HPS4, REXO2

Weak evidence from HITS-CLIP, PMID 27418678 (8):
- KDSR (3-ketodihydrosphingosine reductase)
- MAP3K13 (mitogen-activated protein kinase kinase kinase 13)
- MIEF1 (mitochondrial elongation factor 1)
- POTED (POTE ankyrin domain family member D)
- PRKAR2A (protein kinase cAMP-dependent type II regulatory subunit alpha)
- PSPH (phosphoserine phosphatase)
- TSPAN31 (tetraspanin 31)
- TTL (tubulin tyrosine ligase)

Weak evidence from HITS-CLIP, PMID 28735896 (2):
- MAP6D1 (MAP6 domain containing 1)
- TMEM132B (transmembrane protein 132B)

Weak evidence from PAR-CLIP, PMID 20371350 (5):
- AMACR (alpha-methylacyl-CoA racemase)
- BMAL2 (basic helix-loop-helix ARNT like 2)
- KIAA0232 (KIAA0232)
- PRAMEF1 (PRAME family member 1)
- SRSF2 (serine and arginine rich splicing factor 2)

Weak evidence from PAR-CLIP, PMID 21572407 (3):
PHLPP2, ZNF543, ZNF84

Weak evidence from PAR-CLIP, PMID 22012620 (8):
MAPK14, RNF103-CHMP3, CHMP3, TMEM67, NEURL1B, IYD, TERT, NRL

Weak evidence from PAR-CLIP, PMID 22100165 (1):
- OSMR (oncostatin M receptor)

Weak evidence from PAR-CLIP, PMID 22291592 (1):
- MC2R (melanocortin 2 receptor)

Weak evidence from PAR-CLIP, PMID 23446348 (8):
EFCAB11, HSPA4L, IL20RB, IVD, PHB2, PHF7, RAB11FIP5, RPL18

Weak evidence from PAR-CLIP, PMID 23592263 (3):
TSR1 YY1 CALM3

Weak evidence from PAR-CLIP, PMID 24398324 (3):
- CSNK1G1 (casein kinase 1 gamma 1)
- PCSK9 (proprotein convertase subtilisin/kexin type 9)
- XBP1P1 (X-box binding protein 1 pseudogene 1)

Weak evidence from PAR-CLIP, PMID 26701625 (4):
- MAZ (MYC associated zinc finger protein)
- CXCL8 (C-X-C motif chemokine ligand 8)
- SKI (SKI proto-oncogene)
- NUMA1 (nuclear mitotic apparatus protein 1)

Weak evidence from PAR-CLIP, PMID 27292025 (5):
- AIDA (axin interactor, dorsalization associated)
- DCP1A (decapping mRNA 1A)
- GPI (glucose-6-phosphate isomerase)
- MTHFD1 (methylenetetrahydrofolate dehydrogenase, cyclohydrolase and formyltetrahydrofolate synthetase 1)
- PGCKA1 (PDCD10 and GCKIII kinases associated 1)
